17beta-estradiol 17-dehydrogenase / very-long-chain 3-oxoacyl-CoA reductase
KEGG ortholog K10251
Symbol: HSD17B12, KAR, IFA38
EC: 1.1.1.62, 1.1.1.330

Reactions catalysed
Estradiol-17beta + NAD+ <=> Estrone + NADH + H+ (R02352)
Estradiol-17beta + NADP+ <=> Estrone + NADPH + H+ (R02353)
Estriol + NAD+ <=> 16alpha-Hydroxyestrone + NADH + H+ (R04681)
Estriol + NADP+ <=> 16alpha-Hydroxyestrone + NADPH + H+ (R04682)
3-Oxostearoyl-CoA + NADPH + H+ <=> 3-Hydroxyoctadecanoyl-CoA + NADP+ (R07759)
11beta,17beta-Dihydroxy-4-androsten-3-one + NAD+ <=> 11beta-Hydroxyandrost-4-ene-3,17-dione + NADH + H+ (R08945)
11beta,17beta-Dihydroxy-4-androsten-3-one + NADP+ <=> 11beta-Hydroxyandrost-4-ene-3,17-dione + NADPH + H+ (R08980)
Very-long-chain (3R)-3-hydroxyacyl-CoA + NADP+ <=> Very-long-chain 3-oxoacyl-CoA + NADPH + H+ (R10826)

Pathways
Fatty acid elongation (map00062)
Steroid hormone biosynthesis (map00140)
Biosynthesis of unsaturated fatty acids (map01040)
Metabolic pathways (map01100)
Biosynthesis of secondary metabolites (map01110)
Fatty acid metabolism (map01212)

Modules
Fatty acid elongation in endoplasmic reticulum (M00415)

Functional classification
KEGG Orthology (KO) > Brite Hierarchies > Protein families: metabolism > Lipid biosynthesis proteins
Enzymes > 1. Oxidoreductases > 1.1  Acting on the CH-OH group of donors > 1.1.1  With NAD+ or NADP+ as acceptor > 1.1.1.62  17beta-estradiol 17-dehydrogenase
Enzymes > 1. Oxidoreductases > 1.1  Acting on the CH-OH group of donors > 1.1.1  With NAD+ or NADP+ as acceptor > 1.1.1.330  very-long-chain 3-oxoacyl-CoA reductase
Lipid biosynthesis proteins > Fatty acid synthase > Component type

Genes in model organisms
Homo sapiens (human): HSD17B12
Mus musculus (house mouse): Hsd17b12
Drosophila melanogaster (fruit fly): spidey
Caenorhabditis elegans (nematode): stdh-1, stdh-3, let-767, stdh-2, stdh-4
Saccharomyces cerevisiae (budding yeast): IFA38
Arabidopsis thaliana (thale cress): KCR2, KCR1
Rattus norvegicus (rat): Hsd17b12
Danio rerio (zebrafish): hsd17b12b, hsd17b12a, hsd20b2
Schizosaccharomyces pombe (fission yeast): ifa38
Oryza sativa japonica (Japanese rice): 107276302, 4329873, 4334949, 4336202, 4340816

Cross-references
COG: COG0300
GO: 0004303

References
Han G et al. The Saccharomyces cerevisiae YBR159w gene encodes the 3-ketoreductase of the microsomal fatty acid elongase. J Biol Chem 277:35440-9 (2002) doi:10.1074/jbc.M205620200
Luu-The V et al. Characterization of type 12 17beta-hydroxysteroid dehydrogenase, an isoform of type 3 17beta-hydroxysteroid dehydrogenase responsible for estradiol formation in women. Mol Endocrinol 20:437-43 (2006) doi:10.1210/me.2005-0058
Beaudoin F et al. Functional characterization of the Arabidopsis beta-ketoacyl-coenzyme A reductase candidates of the fatty acid elongase. Plant Physiol 150:1174-91 (2009) doi:10.1104/pp.109.137497
